Organism: Clostridium botulinum (strain Okra / Type B1)

Sub-pathway: D-glyceraldehyde 3-phosphate and beta-D-fructose 6-phosphate from D-ribose 5-phosphate and D-xylulose 5-phosphate (non-oxidative stage)
Step 2 of 3: Transaldolase, gene tal (CLD_3275), UniProt B1IJR0, EC 2.2.1.2
  D-sedoheptulose 7-phosphate + D-glyceraldehyde 3-phosphate = D-erythrose 4-phosphate + beta-D-fructose 6-phosphate [RHEA:17053]
  Location: Cytoplasm
  Evidence for the pathway: by sequence model

Pathway: pentose phosphate pathway (carbohydrate degradation) in Clostridium botulinum (strain Okra / Type B1).
